# Chaperonin-containing T-complex
Organism: Drosophila melanogaster
Complex Portal accession: CPX-2772
Also called: TCP-1 Ring Complex; TRiC complex; CCT complex; TRiC/CCT complex; Chaperonin-containing TCP-1 complex

Group II Heat Shock Protein 60 chaperonins which catalyses the cytoplasmic ATP-dependent folding of newly synthesized proteins.

Properties: An oligomer of about 1 MDa that organize into a barrel-like structure formed by two back-to-back rings with a defined arrangement (CCT1-4-2-5-7-8-6-3), with CCT2 and CCT6 establishing homotypic, inter-ring interactions.

Gene Ontology: chaperonin-containing T-complex (GO:0005832); unfolded protein binding (GO:0051082); protein folding (GO:0006457)

Components:
1. CCT1 (T-complex protein 1 subunit alpha, UniProt P12613)
2. CCT3 (T-complex protein 1 subunit gamma, UniProt P48605)
3. CCT8 (UniProt Q7K3J0)
4. CCT5 (UniProt Q7KKI0)
5. CCT7 (UniProt Q9VHL2)
6. CCT4 (UniProt Q9VK69)
7. CCT6 (UniProt Q9VXQ5)
8. CCT2 (UniProt Q9W392)

Evidence: biological system reconstruction evidence based on inference from background scientific knowledge used in manual assertion (ECO:0005547)
References: PMID 20122915